dynein regulatory complex subunit 3
KEGG ortholog K25443
Symbol: DRC3

Genes in model organisms
Homo sapiens (human): DRC3
Drosophila melanogaster (fruit fly): Dmel_CG13125, Y:<1636574..>1884846 Ppr-Y
Rattus norvegicus (rat): Drc3
